Skeletal Mtb metabolic pathway
Advances in Mycobacterium tuberculosis therapeutics discovery utlizing structural biology. Nicholas Chim, et al. Infect Disord Drug Targets.  PMC3695056, F1

Skeletal Mtb metabolic pathway. NTD – N-terminal domain, CTD – C-terminal domain
